# RIMS1
Type: protein
Organism: Homo sapiens
Identifier: Q86UR5
Protein name: Regulating synaptic membrane exocytosis protein 1

Targets:
RIMS1 up-regulates the activity of CACNA1D by binding. PMID 28642685
RIMS1 up-regulates the activity of RAB3A by relocalization. PMID 31679900
RIMS1 up-regulates the activity of RAB3C by relocalization. PMID 31679900
RIMS1 up-regulates the activity of UNC13B by relocalization. PMID 31679900